Activation, ChREBP leads to Increased, De Novo FA synthesis
Key event relationship 483, AOP-Wiki
Upstream event: Activation, ChREBP
Downstream event: Increased, De Novo FA synthesis

Part of:
- NR1I3 (CAR) suppression leading to hepatic steatosis (AOP 58)